Curated chemical-gene interactions, Comparative Toxicogenomics Database
Organism: Danio rerio

The compound results in decreased expression of protein:
- acta1b, actb1, actb2, actc1b, acte1, actr2a, adsl, ak1, aldh18a1, anp32b, anxa1c, apoa1a, apoa1b, apoba, apobb.1, arhgef7b, atp2a1l, atp5f1b, atp5f1a, atp5mg, atp5pb, b4galnt3b, cct7, cfl1, ckba, cltca, cltcb, cox6a1, crybb1, crygm2d13, ctbp1, CYC, dnah5, dync1h1, dynll1, dynll2a, dynll2b, dysf, eef1a1b, eef1a1l1, eef1g, eef2a.2, eif3a, eif3ea, eif4a1a, eif4a1b, fh, got2a, haao, HBA, hbaa1, hbae1.1, hbae1.2, hbae3, hbbe1.2, hbbe3, hnrnpa0a, hnrnpa0b, hnrnpaba, hnrnpabb, hsp90ab1, hsp90b1, I2B2A, I2B2B, ik, irf2bp2a, irf2bp2b, krt4, myh6, myh7, myh7ba, myh7bb, myh7l, myha, myhb, myhc4, myhz1.1, myhz1.2, myhz1.3, myhz2, mylpfa, mylz3, naca, nansa, nme2b.2, ola1, pdcd10a, pdcd10b, pdia3, ppp2r1bb, prmt1, prpf8, psmc3, psmd1, psmd7, ran, rhobtb1, rpl3, rpl36, rplp1, rplp2b, smyhc3, srlb, stip1, syncrip, tbx2b, tuba1b, tuba5, tuba8l4, tubb2b, tubb4bb, tubb5, upf2, usp54a, ywhabl (PMID 29427468)

The compound results in increased expression of protein:
- ahi1, akap11, aldob, ano9a, apom, arhgef18a, atp1a1a.1, dnah9l, eno3, FBXW14, gpia, grin2aa, he1.1, hsc70, ice1, kmt5c, mgat1b, nudt7, onecut3a, pgk1, pimr127, psmd6, rpl6, shha, slc25a25a, SODC, sorbs3, spaw, spsb3b, ssuh2.4, ttn.1, txnrd3, vtg1, vtg2, vtg3, vtg6 (PMID 29427468)

Compound: ametryne (MeSH C100057)
